# YrkD regulon

Organism: Bacillus licheniformis DSM 13
Source: RegPrecise 3
Regulator type: Transcription factor
Regulation mode: repressor
Size: 11 genes in 2 operons
Method: comparative genomics reconstruction; positions are relative to the first gene's start codon

Regulated operons:
Operon yrkD
  Site: ATACGCATAGGGGTAT at -184 (score 5.5)
  yrkD (BLi02795): Transcriptional regulator, RcnR family
Operon yrkE-yrkF-yrkH-yrkI-yrkJ-ydfQ-BLi02788-yvqC-hmt2-BLi02785
  Sites: ATACCCTTTAGGGTAT at -93 (score 5.5); ATACCTGTACGGGTAT at -44 (score 5.9)
  yrkE (BLi02794): Putative sulfur reduction protein
  yrkF (BLi02793): Rhodanese-like domain protein
  yrkH (BLi02792): Zn-dependent hydroxyacylglutathione hydrolase / Rhodanese-like domain protein
  yrkI (BLi02791): Rhodanese-like domain protein
  yrkJ (BLi02790): Predicted permease
  ydfQ (BLi02789): Thioredoxin
  BLi02788: Two component sensor histidine kinase
  yvqC (BLi02787): Two component transcriptional regulator, LuxR family
  hmt2 (BLi02786): Sulfide-quinone reductase
  BLi02785: Rhodanese-like domain protein / Zn-dependent hydroxyacylglutathione hydrolase

Biological process: Multidrug resistance
Regulator family: CsoR
Regulator locus tag: BLi02795
Regulog: YrkD - Bacillales
